# ThiR - Thermococcales

Organism: Thermococcales
Source: RegPrecise 3
Regulator type: Transcription factor
Regulation mode: repressor
Genomes: Thermococcus kodakaraensis KOD1 (5 genes); Pyrococcus horikoshii OT3 (6 genes); Pyrococcus furiosus DSM 3638 (9 genes); Pyrococcus abyssi GE5 (9 genes); Thermococcus onnurineus NA1 (5 genes); Thermococcus gammatolerans EJ3 (4 genes); Thermococcus sibiricus MM 739 (10 genes)
Most common sites: ATAACAAAGTTTT, AAAACTAAGTTTT, AAAACTTTGTTAT, AAAACTTAGTTTT, ATAACTTGGTTTT, ATAACCTGGTTGT

Regulated gene orthologs, most conserved first:
- thi4 (Thiazole biosynthetic enzyme Thi4): 5 of 7 genomes (TK0434, PH1357, PF1530, PAB0536, TGAM_1270)
- thiDN (Phosphomethylpyrimidine kinase (EC 2.7.4.7) / Thiamin-phosphate synthase ThiN (EC 2.5.1.3)): 5 of 7 genomes (TK0435, PF1333, PAB1646, TGAM_1271, TSIB_0462)
- thiB (Thiamin ABC transporter, substrate-binding component): 5 of 7 genomes (PH1349, PF1751, PAB1835, TGAM_1706, TSIB_0369)
- thiC (Thiamin biosynthesis protein ThiC): 4 of 7 genomes (TK0433, PF1531, PAB1930, TGAM_1269)
- tenA1 (Thiaminase II (EC 3.5.99.2)): 4 of 7 genomes (PH1161, PF1338, PAB1641, TSIB_0466)
- cytX (Hydroxymethylpyrimidine transporter CytX): 4 of 7 genomes (PH1159, PF1336, PAB1643, TSIB_0467)
- thiM (Hydroxyethylthiazole kinase (EC 2.7.1.50)): 4 of 7 genomes (PH1157, PF1335, PAB2432, TSIB_0465)
- thiR (Thiamin-phosphate synthase-like transcriptional regulator ThiR): 3 of 7 genomes (TK2197, TON_1436, TSIB_0198)
- yjbQ (YjbQ (alternate ThiE)): 3 of 7 genomes (TK2198, TON_1434, TSIB_0200)
- tenA2 (Thiaminase II (EC 3.5.99.2)): 3 of 7 genomes (PH1160, PF1337, PAB1642)
- thiE (Thiamin-phosphate pyrophosphorylase (EC 2.5.1.3)): 3 of 7 genomes (PF1334, PAB1645, TSIB_0464)
- thiP (Thiamin ABC transporter, transmembrane component): 1 of 7 genomes (TON_1959)
- thiQ (Thiamin ABC transporter, ATPase component): 1 of 7 genomes (TON_1958)
- thiW (Thiazole transporter ThiW): 1 of 7 genomes (TSIB_0463)

Biological process: Thiamine transport; Thiamine biosynthesis
Effector: Thiamine phosphate
Regulator family: [Other]
